Pyrones
organism not stated, Comparative Toxicogenomics Database, MeSH D011753

Pyrones results in decreased activity of protein:
- IKBKB (PMID 21296074)

Interactions in context:
- Pyrones analog binds to and results in decreased activity of MMP3 protein (PMID 15237990)
